Pathway figure: 67-kDa Laminin Receptor-Mediated Cellular Sensing System of Green Tea Polyphenol EGCG and Functional Food Pairing
Paper: 67-kDa Laminin Receptor-Mediated Cellular Sensing System of Green Tea Polyphenol EGCG and Functional Food Pairing. Yoshinori Fujimura, et al. Molecules. 2022 Aug;27(16):5130. PMC9416087, F3
Automatic matches of the figure's words to Homo sapiens gene names (unchecked): RPSA, RPSA2, PTK2, SRC, FGR, FYN, YES1, AKT1, AKT2, AKT3, PDE3A, PDE3B, PDE5A, NOS3, ENO4, SGCB, GUCY1A2, GUCY1A1, GUCY1B1, GUCY1B2, HSPG2, PLCE1, PLCZ1, PLCB1, PLCB2, PLCB3, PLCB4, PLCD1, PLCD3, PLCD4, PLCG1, PLCG2, SMPD1, H19

Caption: The 67LR-dependent EGCG-sensing pathway involved in multiple myeloma (MM) cell death. EGCG induces apoptosis in multiple myeloma (MM) cells via the activation of the 67LR/ FAK/Src/Akt/eNOS/NO/sGC/cGMP/ PLC/PKCδ/ASM signaling pathway.
